MNXR153509: Fatty acid oxidation (n-C16:0)

Reaction: hexadecanoate (MNXM108) + 7 FAD (MNXM1364149) + ATP (MNXM3) + 8 CoA (MNXM727276) + 7 NAD(+) (MNXM8) + 7 H2O (WATER) = 7 NADH (MNXM10) + 8 acetyl-CoA (MNXM1104266) + 7 FADH2 (MNXM1105762) + diphosphate (MNXM11) + 21 H(+) (MNXM1) + AMP (MNXM728294)
Mass and charge balanced.
Compounds:
- hexadecanoate (MNXM108; chebi:7896), C16H31O2, charge -1, SMILES CCCCCCCCCCCCCCCC(=O)[O-]
- FAD (MNXM1364149; chebi:57692), C27H33N9O15P2, charge 0, SMILES CC1=CC2=C(C=C1C)N(C[C@H](O)[C@H](O)[C@H](O)COP(=O)(O)OP(=O)(O)OC[C@H]1O[C@@H](N3C=NC4=C3N=CN=C4N)[C@H](O)[C@@H]1O)C1=NC(=O)NC(=O)C1=N2
- ATP (MNXM3; chebi:30616), C10H12N5O13P3, charge -4, SMILES NC1=NC=NC2=C1N=CN2[C@@H]1O[C@H](COP(=O)([O-])OP(=O)([O-])OP(=O)([O-])[O-])[C@@H](O)[C@H]1O
- CoA (MNXM727276; chebi:57287), C21H32N7O16P3S, charge -4, SMILES CC(C)(COP(=O)([O-])OP(=O)([O-])OC[C@H]1O[C@@H](N2C=NC3=C2N=CN=C3N)[C@H](O)[C@@H]1OP(=O)([O-])[O-])[C@@H](O)C(=O)NCCC(=O)NCCS
- NAD(+) (MNXM8; chebi:57540), C21H26N7O14P2, charge -1, SMILES NC(=O)C1=CC=C[N+]([C@@H]2O[C@H](COP(=O)([O-])OP(=O)([O-])OC[C@H]3O[C@@H](N4C=NC5=C4N=CN=C5N)[C@H](O)[C@@H]3O)[C@@H](O)[C@H]2O)=C1
- H2O (WATER; mnx:WATER), H2O, charge 0, SMILES [H]O[H]
- NADH (MNXM10; chebi:57945), C21H27N7O14P2, charge -2, SMILES NC(=O)C1=CN([C@@H]2O[C@H](COP(=O)([O-])OP(=O)([O-])OC[C@H]3O[C@@H](N4C=NC5=C4N=CN=C5N)[C@H](O)[C@@H]3O)[C@@H](O)[C@H]2O)C=CC1
- acetyl-CoA (MNXM1104266; chebi:57288), C23H34N7O17P3S, charge -4, SMILES CC(=O)SCCNC(=O)CCNC(=O)[C@H](O)C(C)(C)COP(=O)([O-])OP(=O)([O-])OC[C@H]1O[C@@H](N2C=NC3=C2N=CN=C3N)[C@H](O)[C@@H]1OP(=O)([O-])[O-]
- FADH2 (MNXM1105762; chebi:58307), C27H33N9O15P2, charge -2, SMILES CC1=CC2=C(C=C1C)N(C[C@H](O)[C@H](O)[C@H](O)COP(=O)([O-])OP(=O)([O-])OC[C@H]1O[C@@H](N3C=NC4=C3N=CN=C4N)[C@H](O)[C@@H]1O)C1=C(N2)C(=O)NC(=O)N1
- diphosphate (MNXM11; chebi:33019), HO7P2, charge -3, SMILES [H]OP(=O)([O-])OP(=O)([O-])[O-]
- H(+) (MNXM1; mnx:PROTON), H, charge 1, SMILES [H+]
- AMP (MNXM728294; chebi:456215), C10H12N5O7P, charge -2, SMILES NC1=NC=NC2=C1N=CN2[C@@H]1O[C@H](COP(=O)([O-])[O-])[C@@H](O)[C@H]1O

The same reaction in each source database:
- BiGG FAO2 (Fatty acid oxidation (n-C16:0)): 8 Acetyl-CoA + AMP C10H12N5O7P + 7 Flavin adenine dinucleotide reduced + 7 H+ + 7 Nicotinamide adenine dinucleotide - reduced + Diphosphate = ATP C10H12N5O13P3 + 8 Coenzyme A + 7 Flavin adenine dinucleotide oxidized + 7 H2O H2O + Hexadecanoate (n-C16:0) + 7 Nicotinamide adenine dinucleotide
- ModelSEED rxn10104 (Fatty acid oxidation (n-C16:0); FAO2): 7 H2O + ATP + 7 NAD + 8 CoA + 7 FAD + Palmitate = 7 NADH + PPi + AMP + 8 Acetyl-CoA + 8 H+ + 7 FADH2
